L-Nδ-acetylornithine biosynthesis

Organisms with evidence: Escherichia coli str. K-12 substr. MG1655, Homo sapiens, Arabidopsis thaliana, Vigna aconitifolia, Saccharomyces cerevisiae, Pseudomonas aeruginosa, Pinus sylvestris, Bacillus subtilis, Solanum lycopersicum, Agrobacterium tumefaciens
Source: MetaCyc

Identifier: PWY-6922
Synonyms: L-Nδ-acetylornithine biosynthesis; L-N-delta-acetylornithine biosynthesis; Nδ-acetyl-L-ornithine biosynthesis; L-N5-acetylornithine biosynthesis
Pathway class: L-Ornithine Biosynthesis
Expected taxonomic range: Viridiplantae
Key reactions: L-ornithine Ndelta-acetyltransferase

Steps:
1. L-glutamate + ATP => γ-L-glutamyl 5-phosphate + ADP (EC 2.7.2.11; GLUTKIN-RXN)
   enzyme: glutamate 5-kinase [Escherichia coli], encoded by proB (b0242); cofactors: Mg2+; inhibited by ADP (competitive), L-proline (allosteric); located in cytosol
   enzyme: γ-glutamyl kinase [Homo sapiens], encoded by ALDH18A1 (P54886); located in mitochondrion
   enzyme: glutamate 5-kinase, gene not recorded (protein δ1-pyrroline-5-carboxylate synthetase); inhibited by ADP (competitive), L-proline (competitive)
   enzyme: glutamate 5-kinase [Arabidopsis thaliana], encoded by P5CS1 (At2g39800)
   enzyme: glutamate 5-kinase [Vigna aconitifolia], encoded by P5CS
2. γ-L-glutamyl 5-phosphate + NADPH + H+ => L-glutamate-5-semialdehyde + phosphate + NADP+ (EC 1.2.1.41; GLUTSEMIALDEHYDROG-RXN)
   enzyme: glutamate-5-semialdehyde dehydrogenase [Arabidopsis thaliana], encoded by P5CS1 (At2g39800)
   enzyme: γ-glutamyl phosphate reductase [Homo sapiens], encoded by ALDH18A1 (P54886); located in mitochondrion
   enzyme: glutamate-5-semialdehyde dehydrogenase, gene not recorded (protein δ1-pyrroline-5-carboxylate synthetase); inhibited by L-proline (competitive), ADP (competitive)
   enzyme: glutamate-5-semialdehyde dehydrogenase [Escherichia coli], encoded by proA (b0243); inhibited by Cu2+, p-chloromercuribenzoate, Ni2+, 3-(phosphonoacetylamido)-L-alanine (competitive); located in cytosol
   enzyme: glutamate-5-semialdehyde dehydrogenase [Vigna aconitifolia], encoded by P5CS
3. an electron-transfer quinone [out] + L-proline => an electron-transfer quinol [out] + H+ + (S)-1-pyrroline-5-carboxylate (EC 1.5.5.2; RXN-14903)
   enzyme: proline dehydrogenase [Arabidopsis thaliana], encoded by POX2 (At5g38710), POX1 (At3g30775); cofactors: FAD; located in mitochondrion
   enzyme: proline dehydrogenase [Homo sapiens], encoded by PRODH (O43272); cofactors: FAD; located in mitochondrial inner membrane
   enzyme: proline dehydrogenase [Saccharomyces cerevisiae], encoded by put1 (YLR142W)
4. H+ + H2O + (S)-1-pyrroline-5-carboxylate <=> L-glutamate-5-semialdehyde (SPONTPRO-RXN; spontaneous)
5. L-glutamate + L-glutamate-5-semialdehyde <=> L-ornithine + 2-oxoglutarate (EC 2.6.1.13; ORNITHINE-GLU-AMINOTRANSFERASE-RXN)
   enzyme: ornithine aminotransferase [Homo sapiens], encoded by OAT (P04181); cofactors: pyridoxal 5'-phosphate; located in mitochondrial lumen
   enzyme: ornithine aminotransferase [Pseudomonas aeruginosa], encoded by aruC (PA0895); inhibited by N2-acetyl-L-Lysine (competitive), cadaverine, N-acetyl-L-ornithine (competitive), putrescine, L-2,4-diaminobutanoate
   enzyme: ornithine δ-aminotransferase [Pinus sylvestris], encoded by δOAT (Q1RPP3)
   enzyme: ornithine-δ-aminotransferase [Arabidopsis thaliana], encoded by δ-OAT (At5g46180); located in mitochondrion
   enzyme: ornithine aminotransferase [Saccharomyces cerevisiae], encoded by CAR2 (YLR438W); located in cytosol
   enzyme: Ornithine--oxo-glutarate aminotransferase [Bacillus subtilis], encoded by rocD
   enzyme: Ornithine--oxo-glutarate aminotransferase [Vigna aconitifolia], encoded by OAT
   follows step 2
6. H2O + L-arginine <=> urea + L-ornithine (EC 3.5.3.1; ARGINASE-RXN)
   enzyme: arginase [Solanum lycopersicum], encoded by ARG2 (Q5UNS1), ARG1 (Q5UNS2)
   enzyme: arginase, gene not recorded; cofactors: Mn2+; inhibited by L-ornithine (competitive)
   enzyme: arginase [Saccharomyces cerevisiae], encoded by CAR1 (YPL111W); cofactors: Zn2+, Mn2+
   enzyme: arginase [Homo sapiens], encoded by ARG2 (P78540); cofactors: Mn2+; inhibited by L-citrulline (noncompetitive), L-norvaline (noncompetitive), L-valine (noncompetitive), L-isoleucine (noncompetitive), L-proline (noncompetitive), L-leucine (competitive), boric acid (noncompetitive); located in mitochondrion
   enzyme: arginase [Agrobacterium tumefaciens], encoded by arcA (Atu6018); activated by Mn2+ (allosteric), L-arginine; inhibited by L-ornithine (competitive), agmatine, putrescine
   enzyme: arginase [Homo sapiens], encoded by ARG1 (P05089); activated by L-ornithine (allosteric), Mn2+ (allosteric); inhibited by L-lysine (competitive), D-octopine (noncompetitive), L-canavanine (noncompetitive), L-arginino-succinate (noncompetitive), L-homoarginine (competitive); located in cytoplasm
   enzyme: arginase [Arabidopsis thaliana], encoded by arginase (At4g08900)
   enzyme: arginase [Bacillus subtilis], encoded by rocF
7. acetyl-CoA + L-ornithine => N5-acetyl-L-ornithine + coenzyme A + H+ (EC 2.3.1.M89; RXN-12667)
   enzyme: L-ornithine Nδ-acetyltransferase [Arabidopsis thaliana], encoded by NATA1 (At2g39030)
   follows step 5

Genes (22): proB, ALDH18A1, P5CS1, P5CS, proA, POX2, PRODH, POX1, put1, OAT, aruC, δOAT, δ-OAT, CAR2, rocD, ARG2, CAR1, arcA, ARG1, arginase, rocF, NATA1
